Pathway: fatty acid metabolism
Organism: Balaenoptera acutorostrata (Common minke whale) (Balaena rostrata)

Class: Lipid metabolism

Member: Cytochrome P450 1A1, gene CYP1A1, UniProt Q3LFU0, EC 1.14.14.1, 4.2.1.152
  an alcohol + oxidized [NADPH--hemoprotein reductase] + H2O + H(+) => an organic molecule + reduced [NADPH--hemoprotein reductase] + O2 [RHEA:17149]
  estrone + reduced [NADPH--hemoprotein reductase] + O2 => 2-hydroxyestrone + oxidized [NADPH--hemoprotein reductase] + H2O + H(+) [RHEA:47208]
  estrone + reduced [NADPH--hemoprotein reductase] + O2 => 4-hydroxyestrone + oxidized [NADPH--hemoprotein reductase] + H2O + H(+) [RHEA:47292]
  estrone + reduced [NADPH--hemoprotein reductase] + O2 => 6alpha-hydroxyestrone + oxidized [NADPH--hemoprotein reductase] + H2O + H(+) [RHEA:47308]
  estrone + reduced [NADPH--hemoprotein reductase] + O2 => 15alpha-hydroxyestrone + oxidized [NADPH--hemoprotein reductase] + H2O + H(+) [RHEA:47312]
  estrone + reduced [NADPH--hemoprotein reductase] + O2 => 16alpha-hydroxyestrone + oxidized [NADPH--hemoprotein reductase] + H2O + H(+) [RHEA:47204]
  17beta-estradiol + reduced [NADPH--hemoprotein reductase] + O2 => 2-hydroxy-17beta-estradiol + oxidized [NADPH--hemoprotein reductase] + H2O + H(+) [RHEA:47212]
  17beta-estradiol + reduced [NADPH--hemoprotein reductase] + O2 => 4-hydroxy-17beta-estradiol + oxidized [NADPH--hemoprotein reductase] + H2O + H(+) [RHEA:47280]
  17beta-estradiol + reduced [NADPH--hemoprotein reductase] + O2 => 6alpha-hydroxy-17beta-estradiol + oxidized [NADPH--hemoprotein reductase] + H2O + H(+) [RHEA:47284]
  17beta-estradiol + reduced [NADPH--hemoprotein reductase] + O2 => 7alpha-hydroxy-17beta-estradiol + oxidized [NADPH--hemoprotein reductase] + H2O + H(+) [RHEA:47288]
  17beta-estradiol + reduced [NADPH--hemoprotein reductase] + O2 => 15alpha-hydroxy-17beta-estradiol + oxidized [NADPH--hemoprotein reductase] + H2O + H(+) [RHEA:47276]
  (5Z,8Z,11Z)-eicosatrienoate + reduced [NADPH--hemoprotein reductase] + O2 => 19-hydroxy-(5Z,8Z,11Z)-eicosatrienoate + oxidized [NADPH--hemoprotein reductase] + H2O + H(+) [RHEA:50076]
  (5Z,8Z,11Z,14Z)-eicosatetraenoate + reduced [NADPH--hemoprotein reductase] + O2 => 16-hydroxy-(5Z,8Z,11Z,14Z)-eicosatetraenoate + oxidized [NADPH--hemoprotein reductase] + H2O + H(+) [RHEA:49972]
  (5Z,8Z,11Z,14Z)-eicosatetraenoate + reduced [NADPH--hemoprotein reductase] + O2 => 17-hydroxy-(5Z,8Z,11Z,14Z)-eicosatetraenoate + oxidized [NADPH--hemoprotein reductase] + H2O + H(+) [RHEA:49968]
  (5Z,8Z,11Z,14Z)-eicosatetraenoate + reduced [NADPH--hemoprotein reductase] + O2 => 18-hydroxy-(5Z,8Z,11Z,14Z)-eicosatetraenoate + oxidized [NADPH--hemoprotein reductase] + H2O + H(+) [RHEA:39811]
  (5Z,8Z,11Z,14Z)-eicosatetraenoate + reduced [NADPH--hemoprotein reductase] + O2 => 19-hydroxy-(5Z,8Z,11Z,14Z)-eicosatetraenoate + oxidized [NADPH--hemoprotein reductase] + H2O + H(+) [RHEA:39759]
  (5Z,8Z,11Z,14Z,17Z)-eicosapentaenoate + reduced [NADPH--hemoprotein reductase] + O2 => 19-hydroxy-(5Z,8Z,11Z,14Z,17Z)-eicosapentaenoate + oxidized [NADPH--hemoprotein reductase] + H2O + H(+) [RHEA:39787]
  (5Z,8Z,11Z,14Z)-eicosatetraenoate + reduced [NADPH--hemoprotein reductase] + O2 => (8R,9S)-epoxy-(5Z,11Z,14Z)-eicosatrienoate + oxidized [NADPH--hemoprotein reductase] + H2O + H(+) [RHEA:49884]
  (5Z,8Z,11Z,14Z)-eicosatetraenoate + reduced [NADPH--hemoprotein reductase] + O2 => (11R,12S)-epoxy-(5Z,8Z,14Z)-eicosatrienoate + oxidized [NADPH--hemoprotein reductase] + H2O + H(+) [RHEA:49880]
  (5Z,8Z,11Z,14Z)-eicosatetraenoate + reduced [NADPH--hemoprotein reductase] + O2 => (14S,15R)-epoxy-(5Z,8Z,11Z)-eicosatrienoate + oxidized [NADPH--hemoprotein reductase] + H2O + H(+) [RHEA:49856]
  (5Z,8Z,11Z,14Z)-eicosatetraenoate + reduced [NADPH--hemoprotein reductase] + O2 => (14R,15S)-epoxy-(5Z,8Z,11Z)-eicosatrienoate + oxidized [NADPH--hemoprotein reductase] + H2O + H(+) [RHEA:49860]
  (5Z,8Z,11Z,14Z,17Z)-eicosapentaenoate + reduced [NADPH--hemoprotein reductase] + O2 => (17R,18S)-epoxy-(5Z,8Z,11Z,14Z)-eicosatetraenoate + oxidized [NADPH--hemoprotein reductase] + H2O + H(+) [RHEA:39779]
  (4Z,7Z,10Z,13Z,16Z,19Z)-docosahexaenoate + reduced [NADPH--hemoprotein reductase] + O2 => (19S,20R)-epoxy-(4Z,7Z,10Z,13Z,16Z)-docosapentaenoate + oxidized [NADPH--hemoprotein reductase] + H2O + H(+) [RHEA:52124]
  (4Z,7Z,10Z,13Z,16Z,19Z)-docosahexaenoate + reduced [NADPH--hemoprotein reductase] + O2 => (19R,20S)-epoxy-(4Z,7Z,10Z,13Z,16Z)-docosapentaenoate + oxidized [NADPH--hemoprotein reductase] + H2O + H(+) [RHEA:52120]
  all-trans-retinol + reduced [NADPH--hemoprotein reductase] + O2 => all-trans-retinal + oxidized [NADPH--hemoprotein reductase] + 2 H2O + H(+) [RHEA:42092]
  all-trans-retinal + reduced [NADPH--hemoprotein reductase] + O2 => all-trans-retinoate + oxidized [NADPH--hemoprotein reductase] + H2O + 2 H(+) [RHEA:42088]
  (13S)-hydroperoxy-(9Z,11E)-octadecadienoate => 13-oxo-(9Z,11E)-octadecadienoate + H2O [RHEA:48716]
  (12S)-hydroperoxy-(5Z,8Z,10E,14Z)-eicosatetraenoate => 12-oxo-(5Z,8Z,10E,14Z)-eicosatetraenoate + H2O [RHEA:37947]
  (15S)-hydroperoxy-(5Z,8Z,11Z,13E)-eicosatetraenoate => 15-oxo-(5Z,8Z,11Z,13E)-eicosatetraenoate + H2O [RHEA:48636]
  (5S)-hydroperoxy-(6E,8Z,11Z,14Z)-eicosatetraenoate => 5-oxo-(6E,8Z,11Z,14Z)-eicosatetraenoate + H2O [RHEA:48632]
  Cofactors: heme
  Location: Endoplasmic reticulum membrane; Peripheral membrane protein. Mitochondrion inner membrane; Peripheral membrane protein. Microsome membrane; Peripheral membrane protein. Cytoplasm
  Function: A cytochrome P450 monooxygenase involved in the metabolism of various endogenous substrates, including fatty acids, steroid hormones and vitamins. Mechanistically, uses molecular oxygen inserting one oxygen atom into a substrate, and reducing the second into a water molecule, with two electrons provided by NADPH via cytochrome P450 reductase (CPR; NADPH-ferrihemoprotein reductase). Catalyzes the hydroxylation of carbon-hydrogen bonds. Exhibits high catalytic activity for the formation of hydroxyestrogens from estrone (E1) and 17beta-estradiol (E2), namely 2-hydroxy E1 and E2, as well as D-ring hydroxylated E1 and E2 at the C15alpha and C16alpha positions. Displays different regioselectivities for polyunsaturated fatty acids (PUFA) hydroxylation. Catalyzes the epoxidation of double bonds of certain PUFA. Converts arachidonic acid toward epoxyeicosatrienoic acid (EET) regioisomers, 8,9-, 11,12-, and 14,15-EET, that function as lipid mediators in the vascular system. Displays an absolute stereoselectivity in the epoxidation of eicosapentaenoic acid (EPA) producing the 17(R),18(S) enantiomer. May play an important role in all-trans retinoic acid biosynthesis in extrahepatic tissues. Catalyzes two successive oxidative transformation of all-trans retinol to all-trans retinal and then to the active form all-trans retinoic acid. May also participate in eicosanoids metabolism by converting hydroperoxide species into oxo metabolites (lipoxygenase-like reaction, NADPH-independent).
  Evidence for the pathway: by similarity
